Relations between molecules in a Homo sapiens pathway from PathBank.
Pathway Commons derived these pairs by rule from the database's reactions. Any PMIDs belong to those reactions, and may not test the pair.

- Each of ABCC8, ABCC9, KCNA5, KCND3, KCNE1, KCNE2, KCNH2, KCNIP2, KCNJ11, KCNJ2, KCNJ3, KCNJ4, KCNJ5, KCNJ8, KCNK1, KCNQ1 catalyses a step that precedes the step catalysed by ATP1A1, ATP1A2, ATP1A3, ATP1A4, ATP1B1, ATP1B2, ATP1B3, FXYD2 [PMID 2430951, 2477373, 2559024, 2838329, 8798450, 8918259 and 64 more]; HCN4.
- Each of ALG10B, SNTA1, SNTB1, SNTB2 catalyses a step that precedes the step catalysed by ATP1A1, ATP1A2, ATP1A3, ATP1A4, ATP1B1, ATP1B2, ATP1B3, FXYD2, HCN4.
- Each of ATP1A1, ATP1A2, ATP1A3, ATP1A4, ATP1B1, ATP1B2, ATP1B3, FXYD2 catalyses a step that precedes the step catalysed by ABCC8, ABCC9, KCNA5, KCND3, KCNE1, KCNE2, KCNH2, KCNIP2, KCNJ11, KCNJ2, KCNJ3, KCNJ4, KCNJ5, KCNJ8, KCNK1, KCNQ1 [PMID 2430951, 2477373, 2559024, 2838329, 8798450, 8918259 and 64 more]; ALG10B, SNTA1, SNTB1, SNTB2; DLG1, SCN5A, SCNN1A, SCNN1B, SCNN1D, SCNN1G [PMID 1309946, 1325650, 2430951, 2477373, 2559024, 2838329 and 51 more]; SLC8A1 [PMID 1374913, 2430951, 2477373, 2559024, 2838329, 8021246 and 12 more].
- Each of CACNA1C, CACNA2D2, CACNB1, TRPV5 catalyses a step that precedes the step catalysed by RYR2; SLC8A1 [PMID 1309948, 1374913, 2457808, 2844759, 5961668, 6218823 and 54 more].
- Each of CACNA1G, CACNA1H catalyses a step that precedes the step catalysed by RYR2, SLC8A1.
- Each of DLG1, SCN5A, SCNN1A, SCNN1B, SCNN1D, SCNN1G catalyses a step that precedes the step catalysed by ATP1A1, ATP1A2, ATP1A3, ATP1A4, ATP1B1, ATP1B2, ATP1B3, FXYD2 [PMID 1309946, 1325650, 2430951, 2477373, 2559024, 2838329 and 51 more]; HCN4.
- HCN4 catalyses a step that precedes the step catalysed by ABCC8, ALG10B, DLG1, KCNA5, KCND3, KCNE1, KCNE2, KCNH2, KCNIP2, KCNJ2, KCNJ3, KCNJ4, KCNJ5, KCNJ8, KCNK1, KCNQ1, SCN5A, SCNN1A, SCNN1B, SCNN1D, SCNN1G, SLC8A1, SNTA1, SNTB1, SNTB2; ABCC9, KCNJ11 [PMID 9023774, 9230439, 9452476, 9831708, 10025409, 10219239 and 55 more].
- SLC8A1 catalyses a step that precedes the step catalysed by ATP1A1, ATP1A2, ATP1A3, ATP1A4, ATP1B1, ATP1B2, ATP1B3, FXYD2 [PMID 1374913, 2430951, 2477373, 2559024, 2838329, 8021246 and 12 more]; CACNA1C, CACNA2D2, CACNB1, TRPV5 [PMID 1309948, 1374913, 2457808, 2844759, 5961668, 6218823 and 54 more]; CACNA1G, CACNA1H, HCN4.
- Each of ABCC8, ABCC9, KCNA5, KCND3, KCNE1, KCNE2, KCNH2, KCNIP2, KCNJ11, KCNJ2, KCNJ3, KCNJ4, KCNJ5, KCNJ8, KCNK1, KCNQ1 controls transport of the chemical potassium(1+) [PMID 9023774, 9230439, 9452476, 9831708, 10025409, 10219239 and 51 more].
- Each of ALG10B, DLG1 controls transport of the chemical potassium(1+).
- Each of ATP1A1, ATP1A2, ATP1A3, ATP1A4, ATP1B1, ATP1B2, ATP1B3 controls transport of the chemical sodium(1+) [PMID 2430951, 2477373, 2559024, 2838329, 8798450, 8918259 and 7 more]; potassium(1+) [PMID 2430951, 2477373, 2559024, 2838329, 8798450, 8833915 and 10 more].
- Each of CACNA1C, CACNA2D2 controls transport of the chemical calcium(2+) [PMID 1309948, 2457808, 2844759, 5961668, 6218823, 7641683 and 63 more].
- Each of CACNA1G, CACNA1H controls transport of the chemical calcium(2+).
- Each of CACNB1, TRPV5 controls transport of the chemical calcium(2+) [PMID 1309948, 2457808, 2844759, 5961668, 6218823, 8107964 and 49 more].
- FXYD2 controls transport of the chemical potassium(1+), sodium(1+) [PMID 2430951, 2477373, 2559024, 2838329, 8798450, 8918259 and 7 more].
- HCN4 controls transport of the chemical sodium(1+); potassium(1+) [PMID 9023774, 9230439, 9452476, 9831708, 10025409, 10219239 and 51 more].
- RYR2 controls transport of the chemical calcium(2+) [PMID 2298749, 2321095, 2536303, 7588753, 8809036, 9395096 and 10 more].
- Each of SCN5A, SCNN1A, SCNN1B, SCNN1D, SCNN1G controls transport of the chemical sodium(1+) [PMID 1309946, 1325650, 7720699, 8626462, 8987816, 9037075 and 38 more].
- SLC8A1 controls transport of the chemical calcium(2+), sodium(1+) [PMID 1374913, 8021246, 12406570, 20298697, 26421717].
- Each of SNTA1, SNTB1, SNTB2 controls transport of the chemical sodium(1+).
- Found in complexes with one another: ATP1A1, ATP1A2, ATP1A3, ATP1A4, ATP1B1, ATP1B2, ATP1B3, FXYD2 [PMID 14681455, 18075585, 19542013, 21228272, 25772291, 35803952 and 1 more].
- Found in complexes with one another: ABCC8, ABCC9, KCNJ11, KCNJ8 [PMID 9182806, 9382894, 9488482, 9831708, 10194514, 14681455 and 6 more].
- Found in complexes with one another: SCN5A, SNTA1, SNTB1, SNTB2 [PMID 14681455, 19899002, 29068540].
- Found in complexes with one another: ALG10B, KCNE2, KCNH2 [PMID 10219239, 14681455].
- Found in complexes with one another: CACNA1C, CACNA2D2, CACNB1.
- Found in complexes with one another: CACNA1G, CACNA1H.
- Found in complexes with one another: DLG1, KCNA5.
- Found in complexes with one another: KCND3, KCNIP2.
- Found in complexes with one another: KCNE1, KCNQ1 [PMID 12623297, 14681455, 20974964, 25037568].
- Found in complexes with one another: KCNJ2, KCNJ4.
- Found in complexes with one another: KCNJ3, KCNJ5 [PMID 9478984, 9765280, 14681455].
- Found in complexes with one another: TPM1, TPM2.

Genes (45): ABCC8, ABCC9, ALG10B, ATP1A1, ATP1A2, ATP1A3, ATP1A4, ATP1B1, ATP1B2, ATP1B3, CACNA1C, CACNA1G, CACNA1H, CACNA2D2, CACNB1, DLG1, FXYD2, HCN4, KCNA5, KCND3, KCNE1, KCNE2, KCNH2, KCNIP2, KCNJ11, KCNJ2, KCNJ3, KCNJ4, KCNJ5, KCNJ8, KCNK1, KCNQ1, RYR2, SCN5A, SCNN1A, SCNN1B, SCNN1D, SCNN1G, SLC8A1, SNTA1, SNTB1, SNTB2, TPM1, TPM2, TRPV5
Small molecules (3): calcium(2+); potassium(1+); sodium(1+)

Pathway: Flecainide Action Pathway